MNXR156160: reaction in the MetaNetX namespace

Reaction: Gamma glutamyl-hercynylcysteine sulfoxide = Hercynine + O2 + gamma-L-glutamyl-L-cysteine
Not balanced or not checked.
Compounds:
- Gamma glutamyl-hercynylcysteine sulfoxide (MNXM1093050; biggM:gluhercyso)
- Hercynine (MNXM1093155; biggM:hercyn)
- O2 (MNXM735438; chebi:15379), O2, charge 0, SMILES O=O
- gamma-L-glutamyl-L-cysteine (MNXM735669; chebi:58173), C8H13N2O5S, charge -1, SMILES [NH3+][C@@H](CCC(=O)N[C@@H](CS)C(=O)[O-])C(=O)[O-]

The same reaction in each source database:
- BiGG EGTB: Gamma glutamyl-hercynylcysteine sulfoxide = Gamma-L-Glutamyl-L-cysteine + O2 O2 + Hercynine
